Pregnenolone
Xenopus laevis, Comparative Toxicogenomics Database, MeSH D011284

Interactions in context:
- CYP17A1 protein results in increased hydroxylation of Pregnenolone (PMID 15640159)
